Compound: (2S)-3-Sulfolactaldehyde
KEGG compound C21181

[Properties]
Formula: C3H6O5S
Exact mass: 153.9936
Mol weight: 154.14

[Reactions]
(2S)-2,3-Dihydroxypropane-1-sulfonate + NAD+ <=> (2S)-3-Sulfolactaldehyde + NADH + H+ (R10719, EC 1.1.1.373)
6-Deoxy-6-sulfo-D-fructose 1-phosphate <=> Glycerone phosphate + (2S)-3-Sulfolactaldehyde (R10760, EC 4.1.2.57)
2-Dehydro-3,6-dideoxy-6-sulfo-D-gluconate <=> (2S)-3-Sulfolactaldehyde + Pyruvate (R11213, EC 4.1.2.58)
(2S)-3-Sulfolactaldehyde + NAD+ + H2O <=> (S)-3-Sulfolactate + NADH + H+ (R11677, EC 1.2.1.97)
(2S)-3-Sulfolactaldehyde + NADP+ + H2O <=> (S)-3-Sulfolactate + NADPH + H+ (R11678, EC 1.2.1.97)
6-Deoxy-6-sulfo-D-fructose + D-Glyceraldehyde 3-phosphate <=> (2S)-3-Sulfolactaldehyde + beta-D-Fructose 6-phosphate (R12731, EC 2.2.1.14)

[Pathways]
Sulfoquinovose metabolism (map00566)
Metabolic pathways (map01100)

[Modules]
Sulfoquinovose degradation, sulfoglycolytic Embden-Meyerhof pathway, beta-sulfoquinovose => (S)-DHPS (M01049)
Sulfoquinovose degradation, sulfoglycolytic Entner-Doudoroff pathway, sulfoquinovose => (S)-3-sulfolactate (M01050)

[Cross-references]
PubChem: 315431304
